Aatk (MGI:MGI:1197518)
Organism: Mus musculus
Type: Gene Ontology causal activity model

Annotated activities:
- Aatk acts causally upstream of or within apoptotic process [direct assay: PMID 9444961]
- Aatk acts causally upstream of or within protein autophosphorylation [direct assay: PMID 17651901]
- Aatk acts causally upstream of or within peptidyl-tyrosine autophosphorylation [mutant phenotype: PMID 11314040]
- Aatk acts causally upstream of or within neuron apoptotic process [direct assay: PMID 11314040]
- Aatk acts causally upstream of or within brain development (results in development of brain) [mutant phenotype: PMID 22573681]
- Aatk has protein binding [physical interaction: PMID 18691334]
- PR:000035696 has protein binding [physical interaction: PMID 18691334]
- Aatk has protein binding; input Src; occurs in brain [physical interaction: PMID 18691334]
- Aatk has protein tyrosine kinase activity [direct assay: PMID 11314040]
Other statements:
- Aatk (located in endoplasmic reticulum) [direct assay: PMID 18691334]